LexA regulon
Staphylococcus carnosus subsp. carnosus TM300, RegPrecise 3

Biological process: SOS response
Effector: DNA damage
Regulator family: LexA
Regulator locus tag: Sca_0980
Regulog: LexA - Staphylococcaceae
Regulator type: Transcription factor
Regulation mode: repressor
Size: 14 genes in 8 operons
Method: comparative genomics reconstruction; positions are relative to the first gene's start codon

Regulated operons:
- Sca_1497. Site: TAGCGAACAAGTGTTCGTAT at -59 (score 5.3). Genes: Sca_1497: SPBc2 prophage-derived uncharacterized protein.
- uvrX-uvrX. Sites: AACAGAACATTTGTTCTTTA at -82 (score 5.2); ATAAGAACAAATGTTCGCAT at -53 (score 5.7). Genes: uvrX (Sca_1008): Putative UV-damage repair protein; uvrX (Sca_1009): Putative UV-damage repair protein.
- uvrB-uvrA. Site: CTGCGAACAGATGTTTGTAC at -267 (score 4.8). Genes: uvrB (Sca_0407): excinuclease ABC subunit B; uvrA (Sca_0408): exinuclease ABC subunit A.
- SA1975-SA1974-SA1973. Site: GACCGAAAATATGTTCGTTT at -68 (score 5.1). Genes: SA1975 (Sca_1672): predicted membrane-bound hydrolase; SA1974 (Sca_1671): UDP-N-acetylglucosamine pyrophosphorylase; SA1973 (Sca_1670): hemolysin III.
- SA0684-SA0683. Site: AACAGAACATATGTTCGATT at -126 (score 5.5). Genes: SA0684 (Sca_0377): putative permease; SA0683 (Sca_0376): 7-cyano-7-deazaguanine reductase.
- recA. Site: AATCGAACAAACATTCGCAA at -102 (score 5). Genes: recA (Sca_0926): recombinase A.
- parE-parC. Site: TAACGAACGTATGTTTGTAG at -35 (score 5.4). Genes: parE (Sca_0995): DNA topoisomerase IV subunit B; parC (Sca_0996): DNA topoisomerase IV subunit A.
- lexA. Sites: CCCAGAACATTTGTTTGCAT at -132 (score 4.7); ATCAGAACGATTGTTCGCTG at -103 (score 4.9); TTACGAACAAATGTTTGTAA at -74 (score 5.5). Genes: lexA (Sca_0980): SOS regulatory LexA protein.
